Social behavior enabled by sacs Drer
GO-CAM causal activity model. Organism: Danio rerio.

Activities:
1. activity of sacs [PMID 40659819]
   is causally upstream of or within swimming behavior [PMID 40659819]

2. activity of sacs [PMID 40659819]
   is causally upstream of or within locomotory exploration behavior [PMID 40659819]

3. activity of sacs [PMID 40659819]
   is causally upstream of or within social behavior [PMID 40659819]

4. activity of sacs [PMID 40659819]
   is causally upstream of or within cognition [PMID 40659819]

Gene products: sacs